Reaction catalysed:
- L-seryl-[protein] + ATP = O-phospho-L-seryl-[protein] + ADP + H(+)
- L-threonyl-[protein] + ATP = O-phospho-L-threonyl-[protein] + ADP + H(+)
Rhea reactions: L-seryl-[protein] + ATP = O-phospho-L-seryl-[protein] + ADP + H(+) (RHEA:17989); L-threonyl-[protein] + ATP = O-phospho-L-threonyl-[protein] + ADP + H(+) (RHEA:46608)
Cofactors recorded on its proteins: Mg(2+) (5)

Swiss-Prot proteins (29 in 18 organisms):
- Arthrobotrys oligospora (strain ATCC 24927 / CBS 115.81 / DSM 1491) (Nematode-trapping fungus) (Didymozoophaga oligospora): TPK2 (G1X456)
- Ascaris suum (Pig roundworm) (Ascaris lumbricoides): CAPK (P49673)
- Bos taurus (Bovine): PRKACA (P00517), PRKACB (P05131)
- Caenorhabditis briggsae: kin-1 (A8XW88), CBG14305 (A8XJQ6)
- Caenorhabditis elegans: kin-1 (P21137), F47F2.1 (Q7JP68)
- Canis lupus familiaris (Dog) (Canis familiaris): PRKACA (Q8MJ44)
- Cricetulus griseus (Chinese hamster) (Cricetulus barabensis griseus): PRKACA (P25321), PRKACB (P68180)
- Dictyostelium discoideum (Social amoeba): pkaC (P34099)
- Drosophila melanogaster (Fruit fly): Pka-C1 (P12370)
- Encephalitozoon cuniculi (strain GB-M1) (Microsporidian parasite): ECU07_0520 (Q8SRK8)
- Homo sapiens (Human): PRKACA (P17612), PRKACB (P22694), PRKACG (P22612)
- Macaca mulatta (Rhesus macaque): PRKACG (O62846)
- Mus musculus (Mouse): Prkaca (P05132), Prkacb (P68181)
- Ovis aries (Sheep): PRKACA (Q9MZD9)
- Rattus norvegicus (Rat): Prkaca (P27791), Prkacb (P68182)
- Saccharomyces cerevisiae (strain ATCC 204508 / S288c) (Baker's yeast): TPK1 (P06244), TPK2 (P06245), TPK3 (P05986)
- Schizosaccharomyces pombe (strain 972 / ATCC 24843) (Fission yeast): pka1 (P40376)
- Sus scrofa (Pig): PRKACA (P36887), PRKACB (P05383)

This is EC 2.7.11.11, cAMP-dependent protein kinase.
Other names: PKA; PKA C; protein kinase A
Class: Transferases (EC 2.-.-.-) > Transferring phosphorus-containing groups (EC 2.7.-.-) > Protein-serine/threonine kinases (EC 2.7.11.-)
Comments:
- This eukaryotic enzyme recognizes the sequence -Arg-Arg-X-Ser*/Thr*-Hpo, where * indicates the phosphorylated residue and Hpo indicates a hydrophobic residue.
- The inactive holoenzyme is a heterotetramer composed of two regulatory (R) subunits and two catalytic (C) subunits.
- Each R subunit occludes the active site of a C subunit and contains two binding sites for 3',5'-cyclic-AMP (cAMP).
- Binding of cAMP activates the enzyme by causing conformational changes that release two free monomeric C subunits from a dimer of the R subunits, i.e. R2C2 + 4 cAMP = R2(cAMP)4 + 2 C.
- Activity requires phosphorylation of a conserved Thr in the activation loop (T-loop) sequence (Thr(198) in human Calpha; Thr(224) in budding yeast Tpk2), installed by auto-phosphorylation or by the 3-phosphoinositide-dependent protein kinase-1 (PDPK1).
- Certain R2C2 combinations can be localized to particular subcellular regions by their association with diverse species of 'A Kinase-Anchoring Proteins' (AKAPs).
- The enzyme has been characterized from many organisms. Humans have three C units (Calpha, Cbeta, and Cgamma) encoded by the paralogous genes PRKACA, PRKACB and PRKACG, respectively, and four R subunits (R1alpha, RIbeta, RIIalpha and RIIbeta), encoded by PKRAR1A, PKRAR1B, PKRAR2A and PKRAR2B, respectively. Yeast (Saccharomyces cerevisiae) has three C subunits (Tpk1, Tpk2, and Tpk3) encoded by the paralogous genes TPK1, TPK2 and TPK3, respectively, and a single R subunit (Bcy1) encoded by the BCY1 gene.
- Some validated substrates of the enzyme include cAMP-response element-binding protein (CREB), phosphorylase kinase alpha subunit (PHKA), and tyrosine 3-monooxygenase (TH) in mammals; Adr1, Whi3, Nej1, and Pyk1 in yeast.
- Formerly EC 2.7.1.37.
